Cyclic GMP-AMP synthase (gene MB21D1, UniProt Q8N884, HMDBP11634, locus 6q13); also called cGAMP synthase, cGAS, h-cGAS, Mab-21 domain-containing protein 1

Organism: Homo sapiens
EC: 2.7.7.86
Specific function: Nucleotidyltransferase that catalyzes formation of cyclic GMP-AMP (cGAMP) from ATP and GTP and exhibits antiviral activity. Has antiviral activity by acting as a key cytosolic DNA sensor, the presence of DNA in the cytoplasm being a danger signal that triggers the immune responses. Binds cytosolic DNA directly, leading to activation and synthesis of cGAMP, a second messenger that binds to and activates TMEM173/STING, thereby triggering type-I interferon production.
Domains: Mab-21 (PF03281)

Associated metabolites:
Adenosine triphosphate; Guanosine triphosphate; Pyrophosphate; cyclic GMP-AMP

Gene Ontology:
Biological process: defense response to virus